# High-throughput cluster 105
Organism: Saccharomyces cerevisiae S288C
Source: YHTP2008, clusters from affinity purification and mass spectrometry

Subunits:
DSN1
MTW1
NNF1
NSL1

Related known complex: MIND complex